Organism: Homo sapiens
Source: TRRUST v2
Content: regulatory links found by sentence-based text mining and checked by hand

Activated targets (2):
- NCAM1 (neural cell adhesion molecule 1): PMID 20049565
- HDAC8 (histone deacetylase 8): PMID 23482931

Targets, direction not stated (6):
- AGO1 (argonaute RISC component 1): PMID 19147588
- AXIN2 (axin 2): PMID 22098624
- DHX9 (DExH-box helicase 9): PMID 19147588, 22098624
- DICER1 (dicer 1, ribonuclease III): PMID 22098624
- KMT2A (lysine methyltransferase 2A): PMID 20019190
- NKX3-1 (NK3 homeobox 1): PMID 20019190

Transcription factor: SOX4 (SRY-box transcription factor 4)
